Ethylene biosynthesis and signaling

Organism: Oryza sativa
Source: Plant Reactome R-OSA-5225808

The plant hormone ethylene plays numerous roles in plant development and environmental responses .Ethylene signaling is mediated by a multimember family of ER bound receptors. The receptors are active negative regulators of the signaling pathway and ethylene response.

Part of: Hormone signaling, transport, and metabolism
Child pathways:
- Ethylene biosynthesis from methionine
- Ethylene mediated signaling

Genes (sub-pathways included) (25): ACO1, ACS1, ACS2, ACS4, EIL1B, EIL2, EIN2, ERS1, ERS2, ETR3, LOC_OS05G10780, LOC_Os02g07630, LOC_Os02g32610, LOC_Os04g08740, LOC_Os06g45500, LOC_Os09g39320, METK3, Os01g0192900, Os01g0207300, Os01g0711600, Os02g0200900, Os03g0700800, Os04g0546800, SAM1, SAM2